Reaction: L-lysine [side 1] + L-homoserine [side 2] = L-lysine [side 2] + L-homoserine [side 1]
Mass and charge balanced. Transport between compartments.
Compounds:
- L-lysine (MNXM1364268; chebi:32551), C6H15N2O2, charge 1, SMILES [NH3+]CCCC[C@H]([NH3+])C(=O)[O-]
- L-homoserine (MNXM353; chebi:57476), C4H9NO3, charge 0, SMILES [NH3+][C@@H](CCO)C(=O)[O-]

The same reaction in each source database:
- BiGG: L-Lysine [cytosol] + L-Homoserine [extracellular] = L-Homoserine [cytosol] + L-Lysine [extracellular]
- VMH: L-lysine [extracellular] + L-homoserine [cytosol] => L-lysine [cytosol] + L-homoserine [extracellular]

Names: Amino Acid-Polyamine-Organocation (APC)
EC numbers: 2.A.3.8.15
Source identifiers: BiGG r2006, VMH r2006
MetaNetX MNXR105917
